Tetrahydrofolate interconversion in Idiomarina loihiensis (strain ATCC BAA-735 / DSM 15497 / L2-TR)

Class: One-carbon metabolism

Member: Bifunctional protein FolD, gene folD (IL1008), UniProt Q5QWH6, EC 1.5.1.5, 3.5.4.9
  (6R)-5,10-methylene-5,6,7,8-tetrahydrofolate + NADP(+) = (6R)-5,10-methenyltetrahydrofolate + NADPH [RHEA:22812]
  (6R)-5,10-methenyltetrahydrofolate + H2O = (6R)-10-formyltetrahydrofolate + H(+) [RHEA:23700]
  Evidence for the pathway: by sequence model
Member: Serine hydroxymethyltransferase, gene glyA (IL1872), UniProt Q5QXT4, EC 2.1.2.1
  (6R)-5,10-methylene-5,6,7,8-tetrahydrofolate + glycine + H2O = (6S)-5,6,7,8-tetrahydrofolate + L-serine [RHEA:15481]
  Cofactors: pyridoxal 5'-phosphate
  Location: Cytoplasm
  Function: Catalyzes the reversible interconversion of serine and glycine with tetrahydrofolate (THF) serving as the one-carbon carrier. This reaction serves as the major source of one-carbon groups required for the biosynthesis of purines, thymidylate, methionine, and other important biomolecules. Also exhibits THF-independent aldolase activity toward beta-hydroxyamino acids, producing glycine and aldehydes, via a retro-aldol mechanism.
  Evidence for the pathway: by sequence model
